3-(6'-methylthio)hexylmalate:NAD+ oxidoreductase (decarboxylating)
KEGG reaction R08642

Equation:
3-(6'-Methylthio)hexylmalic acid + NAD+ <=> 2-Oxo-9-methylthiononanoic acid + CO2 + NADH + H+

Compounds:
  NAD+ (C00003, C21H28N7O14P2)
  NADH (C00004, C21H29N7O14P2)
  CO2 (C00011, CO2)
  H+ (C00080, H)
  3-(6'-Methylthio)hexylmalic acid (C17227, C11H20O5S)
  2-Oxo-9-methylthiononanoic acid (C17228, C10H18O3S)

Substrate-product pairs:
  3-(6'-Methylthio)hexylmalic acid / 2-Oxo-9-methylthiononanoic acid (RC00114)

Pathways:
  Glucosinolate biosynthesis (map00966)
  2-Oxocarboxylic acid metabolism (map01210)

Enzymes:
  (EC 1.1.1.-)

Orthologs:
  3-isopropylmalate/methylthioalkylmalate dehydrogenase (MAM-D, IMDH3, K21360): Arabidopsis IMD1

Comment:
  two-step reaction (similar to R10052, R04426+R01652)
